Pathway figure: Chapter X. Dynamic Adaptation in Neurosteroid Networks in Response to Alcohol
Paper: Chapter X. Dynamic Adaptation in Neurosteroid Networks in Response to Alcohol. Deborah A. Finn, et al. Handb Exp Pharmacol. 2018;248:55-78. PMC6003849, Figure 1
Text mining of the figure suggests these Homo sapiens genes: CYP19A1, CYP21A2, POMC, STAR, CYP17A1, DHRS9

Caption: Parent steroids and neurosteroids described in this chapter are depicted. Colored arrows refer to distinct enzymes, which are identified in the figure inset. Neurosteroids that are potent positive allosteric modulators of GABAA receptors are highlighted with orange, with the most potent shown in bold text. Neurosteroids that are negative modulators of GABAA receptors are highlighted with blue. This figure was modified from (; ; ). ACTH: adrenocorticotropic hormone; ALLO: allopregnanolone; CYP: cytochrome P450; DHEA: dehydroepiandrosterone; DOC: deoxycorticosterone; HSD: hydroxysteroid dehydrogenase; StAR: steroidogenic acute regulatory protein; THDOC: tetrahydrodeoxycorticosterone; THP: tetrahydroprogesterone
